Regulated entity: CSPG5
Type: protein
Organism: Homo sapiens
Identifier: O95196
Protein name: Chondroitin sulfate proteoglycan 5

Curated causal relations that act on it:
- MDK (Midkine) up-regulates the activity of CSPG5 by binding.
  Evidence (PMID 24694599; Homo sapiens): Both MK and PTN bind to the acidic amino cluster box domain of NGC without being affected by chondroitinase ABC treatment, while MK also binds to the chondroitin sulfate attachment domain, which is sensitive to chondroitinase ABC digestion.5
- PTN (Pleiotrophin) up-regulates the activity of CSPG5 by binding.
  Evidence (PMID 24694599; Homo sapiens): Both MK and PTN bind to the acidic amino cluster box domain of NGC without being affected by chondroitinase ABC treatment, while MK also binds to the chondroitin sulfate attachment domain, which is sensitive to chondroitinase ABC digestion.6